mustard oil
Mus musculus, Comparative Toxicogenomics Database, MeSH C027793

Mustard oil results in increased localization of protein modified form:
- Mapk1, Mapk3 (PMID 12941468)

Mustard oil results in increased activity of protein:
- Trpa1 (PMID 17684094)

Interactions in context:
- mustard oil results in increased phosphorylation of and results in increased activity of MAPK1 protein (PMID 12941468)
- mustard oil results in increased phosphorylation of and results in increased activity of MAPK3 protein (PMID 12941468)
- PROKR1 protein results in increased susceptibility to mustard oil (PMID 16793879)
- SCN10A results in increased susceptibility to mustard oil (PMID 12351708)
- TRPA1 results in increased susceptibility to mustard oil (PMID 18234885)

Effects on cell and tissue processes:
- [alpha-amyrin co-treated with beta-amyrin] inhibits the reaction [mustard oil results in increased behavioral response to chemical pain], in Colon (PMID 16450293)
- mustard oil results in increased behavioral response to chemical pain, in Colon (PMID 16450293)
- mustard oil affects calcium channel activity, in Ganglia, Spinal, Neurons, Cells, Cultured (PMID 28790335)
- [mustard oil affects calcium channel activity] which results in increased import of Calcium, in Ganglia, Spinal, Neurons, Cells, Cultured (PMID 28790335)
- TRPA1 protein affects the reaction [[mustard oil affects calcium channel activity] which results in increased import of Calcium], in Ganglia, Spinal, Neurons, Cells, Cultured (PMID 28790335)
- 7,7-diphenyl-2-(1-imino-2-(2-methoxyphenyl)ethyl)perhydroisoindol-4-one inhibits the reaction [sodium arsenite promotes the reaction [mustard oil affects regulation of vascular permeability]], in Microvessels (PMID 24448713)
- mustard oil affects regulation of vascular permeability, in Microvessels (PMID 24448713)
- Okadaic Acid inhibits the reaction [sodium arsenite promotes the reaction [mustard oil affects regulation of vascular permeability]], in Microvessels (PMID 24448713)
- sodium arsenite promotes the reaction [mustard oil affects regulation of vascular permeability], in Microvessels (PMID 24448713)
